Kinetic measurements of one enzymatic reaction
Homo sapiens: With 2-oxoglutarate as one donor, and incorporation of one atom of oxygen into each donor (EC 1.14.11), KDM1A (O60341). Source: Human histone demethylase LSD1 reads the histone code (PMID 16223729).
  - forward direction; cofactor FAD

Reaction: H2O + O2 + Histone H3-[dimethyl]K4 <-> H2O2 + Formaldehyde + Histone H3-[monomethyl]K4 (SABIO-RK)